A compound

Properties
  Formula: C16H30O4
  Exact mass: 286.2144
  Mol weight: 286.407

Classification
  Lipids > FA  Fatty acyls > FA01 Fatty Acids and Conjugates > FA0114 Carbocyclic fatty acids

The compound described above: 2,3-Dihydroxycyclopentaneundecanoic acid
KEGG compound C14987

Cross-references
  PubChem: 17395985
  ChEBI: 79511
  NIKKAJI: J2.791.465I
